MNXR100428: Geranyl diphosphate transport to mitochondria from cytosol

Reaction: (2E)-geranyl diphosphate [side 1] = (2E)-geranyl diphosphate [side 2]
Mass and charge balanced. Transport between compartments.
Compounds:
- (2E)-geranyl diphosphate (MNXM100; chebi:58057), C10H17O7P2, charge -3, SMILES CC(C)=CCC/C(C)=C/COP(=O)([O-])OP(=O)([O-])[O-]

The same reaction in each source database:
- BiGG GRDPt_c (Geranyl diphosphate transport to mitochondria from cytosol): Geranyl diphosphate [mitochondrion] = Geranyl diphosphate [cytosol]
- BiGG GRDPth (Geranyl pyrophosphate transport): Geranyl diphosphate [cytosol] = Geranyl diphosphate [chloroplast]
- ModelSEED rxn35575 (geranyl pyrophosphate transport; R_GRDPth): Geranyldiphosphate [outside] = Geranyldiphosphate [inside]
